Reaction: a primary methyl amine (MNXM1561317) + O2 (MNXM735438) + H2O (WATER) = an aldehyde (MNXM277) + NH4(+) (MNXM729302) + H2O2 (MNXM732620)
Not balanced or not checked.
Compounds:
- a primary methyl amine (MNXM1561317; chebi:228804), CH5N*, charge 1, SMILES [*]C[NH3+]
- O2 (MNXM735438; chebi:15379), O2, charge 0, SMILES O=O
- H2O (WATER; mnx:WATER), H2O, charge 0, SMILES [H]O[H]
- an aldehyde (MNXM277; chebi:17478), CHO*, charge 0, SMILES [*]C=O
- NH4(+) (MNXM729302; chebi:28938), H4N, charge 1, SMILES [H][N+]([H])([H])[H]
- H2O2 (MNXM732620; chebi:16240), H2O2, charge 0, SMILES [H]OO[H]

The same reaction in each source database:
- Rhea: a primary methyl amine + O2 + H2O = an aldehyde + H2O2 + NH4(+)

Names: primary-amine oxidase
EC numbers: 1.4.3.21 (primary-amine oxidase)
Source identifiers: Rhea 16153
MetaNetX MNXR197828
